Relations of Homo sapiens EPHB1 in Comparative Toxicogenomics Database, through Pathway Commons
Pathway Commons computed the links between genes from records about chemicals. Many just mean that two genes share a chemical or a treatment in the cited papers.

EPHB1 has its expression controlled by NOG [PMID 27188386]; PON1 [PMID 21673326].
EPHB1 is affected by Aflatoxin B2 alpha [PMID 30157460]; Vincristine [PMID 23649840]; aflatoxin B1 [PMID 27153756, 30157460]; all-trans-retinoic acid [PMID 33167477]; aristolochic acid A [PMID 33212167]; arsenite(3-) [PMID 23974009]; benzo[a]pyrene [PMID 27901495]; bisphenol A [PMID 31601247]; boron molecular entity [PMID 30684454]; diallyl trisulfide [PMID 34995734]; dorsomorphin [PMID 27188386]; ethyl methanesulfonate [PMID 23649840]; formaldehyde [PMID 23649840]; iron dichloride [PMID 35984750]; mercury dibromide [PMID 26272509, 27188386]; methyl methanesulfonate [PMID 23649840]; methylmercury chloride [PMID 28001369]; ochratoxin A [PMID 29098329]; ozone [PMID 35430440]; p-chloromercuribenzoic acid [PMID 26272509, 27188386]; phenylmercury acetate [PMID 26272509, 27188386]; ponatinib [PMID 19878872]; silicon dioxide [PMID 23806026]; thalidomide [PMID 32756504]; triclosan [PMID 30510588].
EPHB1 is affected by tris(2-butoxyethyl) phosphate [PMID 29024780]; valproic acid [PMID 23179753, 24935251, 25979313, 26272509, 27188386, 28001369 and 1 more].